Curated chemical-gene interactions, Comparative Toxicogenomics Database
Organism: Macaca mulatta

The compound results in increased activity of protein:
- TAAR1 (PMID 17234900)

Compound: Methamphetamine (MeSH D008694)
